Long-term Changes in the Central Amygdala Proteome in Rats with a History of Chronic Cocaine Self-administration
Long-term Changes in the Central Amygdala Proteome in Rats with a History of Chronic Cocaine Self-administration. Peter U. Hámor, et al. Neuroscience. ;443:93-109. PMC7483535, F5

TCA (tricarboxylic acid cycle) canonical pathway. Canonical pathway of the citric acid cycle derived from the IPA analysis. Predicted outcome of the dysregulation of several key metabolism rate-limiting enzymes in the TCA cycle is overall downregulation of the TCA energy output. Differential protein expression is denoted as red (significantly upregulated), green (significantly downregulated), orange (software predicted upregulation), blue (software predicted downregulation). The intensity of color indicated the magnitude of change. (For interpretation of the references to colour in this figure legend, the reader is referred to the web version of this article.)
